Q31621
Organism: Mus musculus

Receptors in cell-cell communication lists:
Cd4 (T-cell surface glycoprotein CD4): listed by OmniPath ligrecextra; stimulation